A KEGG ortholog group

Functional classification
- KEGG Orthology (KO) > Not Included in Pathway or Brite > Unclassified: genetic information processing > Viral proteins

Name of this ortholog: Ranavirus putative phosphotransferase
KEGG ortholog K27931
